EC 3.4.14.10: tripeptidyl-peptidase II (BRENDA) (part 1 of 4)

Protein:
- Rattus norvegicus, Homo sapiens, Equus caballus, no activity in Escherichia coli, Oryctolagus cuniculus, Platyrrhini, Sus scrofa, Mus musculus, Drosophila melanogaster, Macaca fascicularis, Drosophila sp. (in: flies), Arabidopsis sp., Porphyromonas gingivalis, Porphyromonas gingivalis W83 [Balöw 1983, Tomkinson 1987, Balöw 1986, Macpherson 1987, Bal๖w 1987, Tomkinson 1990, Tomkinson 1994a, Tomkinson 1995, Matrinsson 1993, Wilson 1993, Tomkinson 1991, Harris 1990, Tomkinson 1994b, Tomkinson 2000, Tomkinson 2002, Tomkinson 1997, Renn 1998, Ganellin 2000, Hilbi 2002, Radu 2006, Chand 2005, Lindas 2005, Reits 2004, Tomkinson 2005, Seyit 2006]
- further papers [Ganellin 2005, Book 2005, Rockel 2005, Naujokat 2007, Levengood 2008, Hong 2007, Basler 2007, Endert 2008, Marcilla 2008, Lindas 2007, Preuss 2007, Guil 2006, Huai 2008, Anton 2008, Firat 2009, Tye 2009, Schnurr 2009, Oda 2008, Grauling-Halama 2009, Nahalkova 2014, Eklund 2012a, Eklund 2012b, Bialy 2019]
- calf; Bos taurus [Bal๖w 1987]
- hen; Gallus gallus [Bal๖w 1987]
- D1MVE1 (i.e. Kitasatospora herbaricolor); Kitasatospora herbaricolor, Kitasatospora herbaricolor TY-21 [Ekino 2018]
- TPP2 (P29144); Homo sapiens [Radu 2006, Bhutani 2007, Usukura 2013, Schoenegge 2012, Wiemhoefer 2015]
- Tpp2 (Q64514); Mus musculus [Lindas 2008, Tsurumi 2009, Eklund 2012b, Zhou 2013]
- Tpp2 (Q64560); Rattus norvegicus [Fukuda 2017]
- TppII (Q9V6K1); Drosophila melanogaster [Eklund 2012b]

Natural substrates and products:
- PTP-A cleaves Xaa-Xaa-Pro-Yaa-(Xaa)n between Pro and Yaa, where Yaa represents any residue except proline, and Zaa represents any residue except glycine, proline, or a charged residue; Porphyromonas gingivalis, Porphyromonas gingivalis W83 [Oda 2008]
- TPPII plays an important role in antigen processing, as most proteasomal products require further processing by TPPII for MHC class I presentation. As a consequence, peptide generation for MHCclass I is severely hampered when TPPII activitis inhibited; Homo sapiens [Reits 2004]
- association/dissociation may be a way of regulating the enzyme activity in vivo; Homo sapiens [Tomkinson 2000]
- the activities of both the proteasome and PTTII are regulated in a parallel manner in cancer cachexia, and both are induced by the same factor and probably have the same intracellular signalling pathways and transcription factors; Mus musculus [Chand 2005]
- the enzyme is important for the degradation of some specific substrates, e.g. the neuropeptide cholecystokinin. It is likely that the main biological function of tripeptidyl-peptidase II is to participate in a general intracellular protein turnover. This peptidase may act on oligopeptides generated by the proteasome, or other endopeptidases, and the tripeptides formed would subsequently be good substrates for other exopeptidases. Tripeptidyl-peptidase II activity is increased in sepsis-induced muscle wasting, a situation of enhanced protein turnover; Homo sapiens [Tomkinson 2005]
- the enzyme is important in inactivating extracellular cholecystokinin; Rattus norvegicus, Macaca fascicularis, Homo sapiens [Radu 2006]
- tripeptidyl peptidase II plays a role in cross-presentation of CTL epitopes restricted to diverse HLA alleles; Homo sapiens [Schnurr 2009]

Substrates and products:
- TPP II additionally has an endopeptidase activity and is able to attack longer disordered peptides up to 75 amino acid residues.Three cleavage sites after proline residues are noted, the endopeptidase activity is more promiscuous than expected, and certainly different from the specificity of the exopeptidase activity. No carboxypeptidase activity has been detected; Mus musculus [Eklund 2012a]
- no activity against Q20RRGRR and KKQ30KK; Homo sapiens [Bhutani 2007]
- no substrate: Arg-Arg-Pro-Ser-Val; Rattus norvegicus [Balöw 1986]
- no substrate: N-succinyl-Ala-Ala-Phe 4-methylcoumarin 7-amide, aminoacyl or dipeptidyl methylcoumarylamides; Homo sapiens [Wilson 1993]
- no substrate: Pro-Lys-Ala 2-naphthylamide; Homo sapiens [Balöw 1986]
- no substrates are Val-Leu-Arg-Arg-Ala-(phospho)Ser-Val-Ala, guanidovaleric acid-Arg-Arg-Ala-(phospho)Ser-Val, guanidovaleric acid-Arg-Arg-Ala-Ser-Val, epsilon-aminohexanoic acid-Arg-Arg-Ala-Ser-Val; Rattus norvegicus [Balöw 1983]
- no substrates are peptides with proline residues around cleavage sites; Homo sapiens [Wilson 1993]
- requires free amino terminus; Rattus norvegicus [Balöw 1983]
- tripeptidyl peptidase (TPP) is an exopeptidase that sequentially hydrolyzes tripeptides from the N-terminus of oligopeptides or polypeptides. Ala-Phe-pNA, Phe-pNA, Leu-pNA, and N-terminal-blocked peptides (Cbz-Ala-Ala-Phe-pNA and Cbz-Ala-Ala-Leu-pNA) are not hydrolyzed at all; Kitasatospora herbaricolor, Kitasatospora herbaricolor TY-21 [Ekino 2018]
- Ala-Ala-Ala-4-nitroanilide + H2O -> Ala-Ala-Ala + 4-nitroaniline; Drosophila melanogaster, Mus musculus, Homo sapiens [Eklund 2012b]
- Ala-Ala-Ala-p-nitroanilide + H2O -> Ala-Ala-Ala + p-nitroaniline (24% of the activity with Ala-Ala-Phe-p-nitroanilide); Drosophila melanogaster [Renn 1998]
- Ala-Ala-Phe 2-naphthylamide + H2O -> Ala-Ala-Phe + 2-naphthylamine (at 41% the rate of Ala-Ala-Phe 7-amido-4-methylcoumarin); Homo sapiens [Balöw 1986]
- Ala-Ala-Phe 7-amido-4-methylcoumarin + H2O -> Ala-Ala-Phe + 7-amino-4-methylcoumarin; Rattus norvegicus [Balöw 1986, Ganellin 2000]
- Ala-Ala-Phe 7-amido-4-methylcoumarin + H2O -> Ala-Ala-Phe + 7-amino-4-methylcoumarin (best chromogenic tripeptyl substrate); Homo sapiens [Balöw 1986]
- Ala-Ala-Phe-4-nitroanilide + H2O -> Ala-Ala-Phe + 4-nitroaniline; Drosophila melanogaster, Mus musculus, Homo sapiens, Kitasatospora herbaricolor, Kitasatospora herbaricolor TY-21 [Eklund 2012b, Ekino 2018]
- Ala-Ala-Phe-7-amido-4-methylcoumarin + H2O -> Ala-Ala-Phe + 7-amino-4-methylcoumarin; Mus musculus, Drosophila sp. (in: flies), Rattus norvegicus, Arabidopsis sp., Homo sapiens [Chand 2005, Seyit 2006, Ganellin 2005, Book 2005, Naujokat 2007, Hong 2007, Bhutani 2007, Basler 2007, Marcilla 2008, Guil 2006, Huai 2008, Grauling-Halama 2009]
- Ala-Ala-Phe-p-nitroanilide + H2O -> Ala-Ala-Phe + p-nitroaniline; Homo sapiens, Drosophila melanogaster [Tomkinson 2000, Renn 1998, Hilbi 2002]
- Ala-Pro-Gly-Glu-Asp-Ser-Lys-Asp-Val-Ala-Ala + H2O -> Ala-Pro-Gly + Glu-Asp-Ser-Lys-Asp-Val-Ala-Ala (sequence from interleukin-6, the first attack for tripeptide cleavage is relatively fast, but the second one is slower); Kitasatospora herbaricolor, Kitasatospora herbaricolor TY-21 [Ekino 2018]
- Ala-Pro-Val-Ala-Pro-Gly-Glu-Asp-Ser-Lys-Asp-Val-Ala-Ala + H2O -> Ala-Pro-Val + Ala-Pro-Gly-Glu-Asp-Ser-Lys-Asp-Val-Ala-Ala (sequence from interleukin-6, the first attack for tripeptide cleavage is relatively fast, but the second one is slower); Kitasatospora herbaricolor, Kitasatospora herbaricolor TY-21 [Ekino 2018]
- angiotensin III + H2O -> ?; Homo sapiens [Wilson 1993]
- Arg-Ala-(dehydro)Ala-Val-Ala + H2O -> ? (inhibitor, at 0.05% the rate of Arg-Arg-Ala-(phospho)Ser-Val-Ala hydrolysis); Homo sapiens [Tomkinson 1994a]
- Arg-Ala-Ser-Val-Ala + H2O -> Arg-Ala-Ser + Val-Ala; Homo sapiens [Balöw 1986]
- Arg-Arg-Ala-(phospho)Ser-Val + H2O -> ? (the Ala-(phospho)Ser bond is cleaved at the same rate as that of Arg-Arg-Ala-(phospho)Ser-Val-Ala); Rattus norvegicus [Balöw 1983]
- Arg-Arg-Ala-(phospho)Ser-Val-Ala + H2O -> Arg-Arg-Ala + (phospho)Ser-Val-Ala; Rattus norvegicus, Homo sapiens, Gallus gallus, Sus scrofa, Bos taurus, Oryctolagus cuniculus, Platyrrhini, Equus caballus [Balöw 1983, Balöw 1986, Bal๖w 1987, Tomkinson 1994a]
- Arg-Arg-Ala-Ser-Val + H2O -> Arg-Arg-Ala + Ser-Val; Rattus norvegicus [Balöw 1983, Balöw 1986]
- Arg-Arg-Ala-Ser-Val-Ala + H2O -> Arg-Arg-Ala + Ser-Val-Ala (better substrate than the phosphorylated peptide); Rattus norvegicus [Balöw 1983]
- Cholecystokinin + H2O -> ?; Rattus norvegicus [Naujokat 2007]
- cholecystokinin octapeptide fragment + H2O -> ?; Homo sapiens [Wilson 1993]
- cholecystokinin-8-sulfate + H2O -> Asp-Tyr(SO3H)-Met-OH + Gly-Trp-Met-Asp-Phe-NH2; Rattus norvegicus [Ganellin 2000]
- Gln-7-amido-4-methylcoumarin + H2O -> Gln + 7-amino-4-methylcoumarin; Homo sapiens [Bhutani 2007]
- Gly-Ser-His-Leu-Leu-Glu-Ala + H2O -> Gly-Ser-His + Leu-Leu-Glu-Ala (sequence from insulin B chain, the first attack for tripeptide cleavage is relatively fast, but the second one is slower); Kitasatospora herbaricolor, Kitasatospora herbaricolor TY-21 [Ekino 2018]
- Gly-Val-Leu-Arg-Arg-Ala-(phospho)Ser-Val-Ala + H2O -> Gly-Val-Leu + Arg-Arg-Ala-(phospho)Ser-Val-Ala (major cleavage site: L-Arg, followed by cleavage at Ala-(phospho)Ser); Rattus norvegicus [Balöw 1983]
- Gly-Val-Leu-Arg-Arg-Ala-Ser-Val-Ala + H2O -> Gly-Val-Leu + Arg-Arg-Ala-Ser-Val-Ala; Drosophila melanogaster [Renn 1998]
- His-Leu-His 2-naphthylamide + H2O -> His-Leu-His + 2-naphthylamine (at 12% the rate of Ala-Ala-Phe 4-methylcoumarin 7-amide); Homo sapiens [Balöw 1986]
- KKE-5-[(2-aminoethyl) amino]-naphthalene-1-sulfonic acid-Q9K-4'-dimethylaminoazobenzene-4'-sulfonyl + H2O -> ?; Homo sapiens [Bhutani 2007]
- L-Ala-L-Ala-L-Ala 4-nitroanilide + H2O -> L-Ala-L-Ala-L-Ala + 4-nitroaniline (both the KM and kcat are lower for cleavage of L-Ala-L-Ala-L-Ala 4-nitroanilide than for L-Ala-L-Ala-L-Phe 4-nitroanilide, the former possibly can bind non-productively to the active site of the enzyme); Homo sapiens, Mus musculus, Drosophila melanogaster [Eklund 2012b]
- L-Ala-L-Ala-L-Phe 4-nitroanilide + H2O -> L-Ala-L-Ala-L-Phe + 4-nitroaniline (both the KM and kcat are lower for cleavage of L-Ala-L-Ala-L-Ala 4-nitroanilide than for L-Ala-L-Ala-L-Phe 4-nitroanilide, the former possibly can bind non-productively to the active site of the enzyme); Homo sapiens, Mus musculus, Drosophila melanogaster [Eklund 2012b]
- L-Ala-L-Ala-L-Phe-p-nitroanilide + H2O -> L-Ala-L-Ala-L-Phe + p-nitroaniline; Mus musculus [Lindas 2008]
- L-Ala-L-Phe-L-Pro-p-nitroanilide + H2O -> L-Ala-L-Phe-L-Pro + p-nitroaniline; Porphyromonas gingivalis, Porphyromonas gingivalis W83 [Oda 2008]
- Leu-Arg-Arg-Ala-(phospho)Ser-Val-Ala + H2O -> Leu-Arg-Arg + Ala-(phospho)Ser-Val-Ala (poor substrate); Rattus norvegicus [Balöw 1983]
- Leu-Leu-Glu-Ala + H2O -> Leu-Leu-Glu + Ala (sequence from insulin B chain, the first attack for tripeptide cleavage is relatively fast, but the second one is slower); Kitasatospora herbaricolor [Ekino 2018]
- Lys-Arg-Ala-Ser-Val + H2O -> Lys-Arg-Ala + Ser-Val; Rattus norvegicus [Balöw 1983]
- N-succinyl-Leu-Leu-Val-Tyr-7-amido-4-methylcoumarin + H2O -> N-succinyl-Leu-Leu-Val-Tyr + 7-amino-4-methylcoumarin; Mus musculus [Grauling-Halama 2009]
- neurokinin + H2O -> ?; Homo sapiens [Wilson 1993]
- Phe-Pro-Ala 2-naphthylamide + H2O -> Phe-Pro-Ala + 2-naphthylamine (at 6% the rate of Ala-Ala-Phe 4-methylcoumarin 7-amide); Homo sapiens [Balöw 1986]
- Pro-Pro-Ala-p-nitroanilide + H2O -> Pro-Pro-Ala-p-nitroaniline (12% of the activity with Ala-Ala-Phe-p-nitroanilide); Drosophila melanogaster [Renn 1998]
- Q20RRGRR + H2O -> Q17RRGRR + Q14RRGRR + QQQ (little activity); Homo sapiens [Bhutani 2007]
- Val-Gly-Ala-His-Ala-Gly-Glu-Tyr-Gly-Ala-Glu-Ala-Leu-Glu-Arg + H2O -> Val-Gly-Ala + His-Ala-Gly + Glu-Tyr-Gly + Ala-Glu-Ala + Leu-Glu-Arg (peptide derived from human hemoglobin alpha-chain, residues 17-31, sequential release of tripeptides from free N-terminus, cleaved into 5 tripeptides by human enzyme, cleavage of Gly25-Ala bond occurs at a lower rate than Ala19-His and Gly22-Glu); Homo sapiens [Balöw 1986]
- Val-Leu-Arg-Arg-Ala-Ser-Val-Ala + H2O -> Val-Leu-Arg + Arg-Ala-Ser-Val-Ala (product: the latter product is cleaved at a higher rate than the substrate); Homo sapiens [Balöw 1986]
- Val-Tyr-Ser 2-naphthylamide + H2O -> Val-Tyr-Ser + 2-naphthylamine (at 3% the rate of Ala-Ala-Phe 4-methylcoumarin 7-amide); Homo sapiens [Balöw 1986]

Activators (+):
- the subunits form an active complexwith a MW of 1000000 Da, the complex can sponateously dissociate in vitro into dimers which retain 1/10th of the original specific activity. The dissociated enzyme can reassociate at elevated temperatures, provided the protein concentration is sufficiently high. This reassiciation is accompanied by a reactivation. At 30°C more than 7fold activation after 2 h. Arg-Arg-Ala and Ser-Val-Ala at 0.01 mM enhance reactivation; Homo sapiens [Tomkinson 2000]
- actinonin (slight activation at 0.1 mM); Kitasatospora herbaricolor [Ekino 2018]
- Arphamenine B (slight activation at 0.1 mM); Kitasatospora herbaricolor [Ekino 2018]
- leuhistin (slight activation at 0.1 mM); Kitasatospora herbaricolor [Ekino 2018]
- MAPI (slight activation at 0.1 mg/ml); Kitasatospora herbaricolor [Ekino 2018]

Inhibitors (-):
- insensitive to NEM, MG132 and lactacystin; Arabidopsis sp. [Book 2005]
- no inhibition by Val-Leu-Arg, isovaleryl-Val-Leu-Arg-Arg-Ala-Ser-Val-Ala, EDTA (with or without DTT); Homo sapiens [Balöw 1986]
- no inhibition by bestatin; Homo sapiens [Wilson 1993]
- no or poor inhibition by Streptomyces subtilisin inhibitor (SSI), API-2, 4-chloromercuribenzoate, 2,2'-dithiodipyridine, iodoacetate, talopeptin, Streptomyces pepsin inhibitor (S-PI), amastatin, bestatin, and arphamenine A; Kitasatospora herbaricolor [Ekino 2018]
- (2S)-2-[[(2S)-2-aminobutanoyl]amino]butanoic acid; Rattus norvegicus [Ganellin 2000]
- (2S)-2-[[(2S)-2-aminobutanoyl]amino]pentanoic acid; Rattus norvegicus [Ganellin 2000]
- (2S)-aminobutyryl-(4S)-fluoro-L-proline n-butylamide; Rattus norvegicus [Ganellin 2005]
- (2S)-aminobutyryl-4-cis-benzyl-L-proline n-butylamide; Rattus norvegicus [Ganellin 2005]
- (S)-valinyl-(S)-phenylalaninol amide; Rattus norvegicus [Ganellin 2000]
- 1,10-phenanthroline; Homo sapiens [Balöw 1986]
- 2,2'-Dithiopyridine (strong); Homo sapiens [Balöw 1986]
- 2-(2-amino-3-methyl-butyrylamino)-4-phenyl-butyric acid; Rattus norvegicus [Ganellin 2000]
- 2-amino-3-methyl-N-(3-phenyl-propyl)-butyramide; Rattus norvegicus [Ganellin 2000]
- 2-amino-3-methyl-N-phenethyl-butyramide; Rattus norvegicus [Ganellin 2000]
- 2-amino-N-benzyl-3-methyl-butyramide; Rattus norvegicus [Ganellin 2000]
- 3,4-dichloroisocoumarin; Homo sapiens [Wilson 1993]
- Acetyl-Val-Leu-Leu-Arg-Ala-Ser-Val-Ala (weak); Homo sapiens [Balöw 1986]
- Ala-Ala-Ala-OH; Rattus norvegicus [Ganellin 2000]
- Ala-Ala-OH; Rattus norvegicus [Ganellin 2000]
- Ala-Ala-Phe-chloromethyl ketone (0.02 mM); Homo sapiens [Marcilla 2008]
- Ala-Ala-Phe-chloromethyl ketone (0.03 mM); Homo sapiens [Basler 2007]
- Ala-Ala-Phe-chloromethylketone; Arabidopsis sp., Homo sapiens, Mus musculus [Book 2005, Guil 2006, Huai 2008]
- Ala-Ala-Phe-CMK; Mus musculus [Grauling-Halama 2009]
- Ala-Ala-Pro-Ala-OH; Rattus norvegicus [Ganellin 2000]
- Ala-Phe-OH; Rattus norvegicus [Ganellin 2000]
- Ala-Pro-Ala-OH; Rattus norvegicus [Ganellin 2000]
- Ala-Pro-OH; Rattus norvegicus [Ganellin 2000]
- aminobutyryl-L-Pro-n-butylamide; Rattus norvegicus [Ganellin 2005]
- aminobutyryl-Phe-n-butylamide; Rattus norvegicus [Ganellin 2005]
- aminobutyryl-Pro-n-butylamide; Rattus norvegicus [Ganellin 2005]
- antipain; Kitasatospora herbaricolor [Ekino 2018]
- APMSF; Kitasatospora herbaricolor [Ekino 2018]
- Arg-Ala-(dehydro)Ala-Val-Ala; Homo sapiens [Tomkinson 1994a]
- Arg-Ala-(phospho)Ser-Val-Ala; Homo sapiens [Tomkinson 1994a]
- Arg-Ala-DELTAAla-Val-Ala (competitive); Homo sapiens [Tomkinson 2000]
- Arg-Arg-Ala; Homo sapiens [Tomkinson 2000]
- Arg-Arg-Ala-(dehydro)Ala-Val-Ala (less effective than Arg-Ala-(dehydro)Ala-Val-Ala); Homo sapiens [Tomkinson 1994a]
- Arg-Arg-Ala-(phospho)Ser-Val-Ala (inhibits cleavage of Leu-Arg bond, Gly-Val-Leu-Arg-Arg-Ala-(phospho)Ser-Val-Ala as substrate); Rattus norvegicus [Balöw 1983]
- Asp-Tyr-Met-OH; Rattus norvegicus [Ganellin 2000]
- azetepane; Rattus norvegicus [Ganellin 2005]
- azetidine; Rattus norvegicus [Ganellin 2005]
- butabindide; Rattus norvegicus, Homo sapiens [Renn 1998, Guil 2006, Nahalkova 2014]
- butabindide (0.002 mM, 83% inhibition); Drosophila melanogaster [Renn 1998]
- butabindide (0.1 mM); Homo sapiens [Basler 2007]
- butabindide (0.25 mM); Homo sapiens [Marcilla 2008]
- butabindide (50% inhibition at 0.005 mM, more than 97% inhibition at 0.1 mM); Arabidopsis sp. [Book 2005]
- butabindide (a potent reversible competitive and selective inhibitor); Rattus norvegicus [Ganellin 2000]
- butabindide (competitive); Homo sapiens [Tomkinson 2000]
- butabindide (efficient, competitive inhibitor of TPP II); Mus musculus [Lindas 2008]
- butabindide (reversible); Rattus norvegicus, Homo sapiens [Ganellin 2005, Wiemhoefer 2015]
- butabindide (specific TPPII inhibitor); Homo sapiens [Bhutani 2007]
- butabindide (specific inhibitor); Homo sapiens [Endert 2008]
- butabindide oxalate (specific TPPII inhibitor); Homo sapiens [Schnurr 2009]
- butyloxycarbonyl-Val-Nle-OH; Rattus norvegicus [Ganellin 2000]
- CH3-Nle-Nle-NHCH3; Rattus norvegicus [Ganellin 2000]
- CH3CO-Val-Nvl-OH; Rattus norvegicus [Ganellin 2000]
- CH3OCO-Val-Nvl-OH; Rattus norvegicus [Ganellin 2000]
- Cu2+ (strong); Homo sapiens [Balöw 1986]
- Diazoacetyl norleucine methyl ester (weak); Homo sapiens [Balöw 1986]
- diisopropyl fluorophosphate; Homo sapiens [Tomkinson 1987]
- diisopropyl fluorophosphate (strong, Val-Leu-Leu-Arg-Ala-Ser-Val-Ala protects); Homo sapiens [Balöw 1986]
- diphenyl [1-([1-[(2S)-2-aminobutanoyl]-2,3-dihydro-1H-indole-2-carbonyl]amino)-3-methylbutyl]phosphonate (irreversible variant of butabindide. almost 60fold more potent than butabindide); Homo sapiens [Wiemhoefer 2015]
- Diprotin A; Kitasatospora herbaricolor [Ekino 2018]
- EDTA; Kitasatospora herbaricolor [Ekino 2018]
- Gly-Gly-Phe-OH; Rattus norvegicus [Ganellin 2000]
- Gly-Phe-OH; Rattus norvegicus [Ganellin 2000]
- Gly-Trp-Met-OH; Rattus norvegicus [Ganellin 2000]
- Gly-Trp-OH; Rattus norvegicus [Ganellin 2000]
- Gly-Tyr-OH; Rattus norvegicus [Ganellin 2000]
- Gly-Val-Phe-OH; Rattus norvegicus [Ganellin 2000]
- Guanidinovaleric acid-Arg-Ala-(phospho)Ser-Val; Rattus norvegicus [Balöw 1983]
- Hg2+ (strong, reversible by dialysis against 2 mM DTT); Homo sapiens [Balöw 1986]
- IAA; Homo sapiens [Balöw 1986]
- Ile-Pro-Ile-OH; Rattus norvegicus [Ganellin 2000]
- iodoacetate; Homo sapiens [Balöw 1986]
- isovaleryl-L-Leu-L-Arg-L-Arg-L-Ala-L-Ser-L-Val-L-Ala; Mus musculus [Lindas 2008]
- L-Ala-L-Ala-L-Phe-chloromethane; Homo sapiens [Anton 2008]
- L-Ala-L-Ala-L-Phe-chloromethylketone; Homo sapiens [Schnurr 2009]
- L-Val-L-Leu-L-Arg-L-Arg-L-Ala-L-Ser-L-Val-L-Ala; Mus musculus [Lindas 2008]
- Leu-Arg-Arg-Ala-(phospho)Ser-Val (weak, Gly-Val-Leu-Arg-Arg-Ala-(phospho)Ser-Val-Ala as substrate); Rattus norvegicus [Balöw 1983]
- Leu-Arg-Arg-Ala-(phospho)Ser-Val-Ala (weak, Gly-Val-Leu-Arg-Arg-Ala-(phospho)Ser-Val-Ala as substrate); Rattus norvegicus [Balöw 1983]
- leupeptin; Kitasatospora herbaricolor [Ekino 2018]
- Met-Met-OH; Rattus norvegicus [Ganellin 2000]
- Met-Tyr-OH; Rattus norvegicus [Ganellin 2000]
- N-[[(L-arginyl-L-alanyl)amino](oxo)acetyl]-L-valyl-L-alanine (potent inhibitor); Homo sapiens [Levengood 2008]
- NEM; Homo sapiens [Wilson 1993]
- NEM (1 mM, 87% inhibition); Drosophila melanogaster [Renn 1998]
- NEM (strong); Homo sapiens [Balöw 1986]
- Nle-Nle-NHCH3; Rattus norvegicus [Ganellin 2000]
- Nle-Nle-OH; Rattus norvegicus [Ganellin 2000]
- PCMB; Homo sapiens [Balöw 1986]
- PCMB (0.2 mM, 97% inhibition); Drosophila melanogaster [Renn 1998]
- pepstatin (weak); Homo sapiens [Balöw 1986]
- PhCH2-Val-Nvl-OH; Rattus norvegicus [Ganellin 2000]
- PhCH2OCO-Val-Nle-O(CH2)3CH3; Rattus norvegicus [Ganellin 2000]
- PhCH2OCO-Val-Val-OH; Rattus norvegicus [Ganellin 2000]
- pipecolinic acid; Rattus norvegicus [Ganellin 2005]
- piperidine; Rattus norvegicus [Ganellin 2005]
- PMSF; Homo sapiens, Kitasatospora herbaricolor [Tomkinson 1987, Ekino 2018]
- PMSF (1 mM nearly complete inactivation); Drosophila melanogaster [Renn 1998]
- PMSF (strong, irreversible, Val-Leu-Leu-Arg-Ala-Ser-Val-Ala protects); Homo sapiens [Balöw 1986]
- Ser-Val-Ala; Homo sapiens [Tomkinson 2000]
- Soybean trypsin inhibitor (weak); Homo sapiens [Balöw 1986]
- trans-epoxysuccinyl-L-leucinamido(4-guanidino)butane (i.e. E-64, weak); Homo sapiens [Balöw 1986]
- Val-(4-PhCH2O)Phe-OH; Rattus norvegicus [Ganellin 2000]
- Val-(beta-naphthyl)Ala-OH; Rattus norvegicus [Ganellin 2000]
- Val-(S)-cyclohexylalanyl-NH(CH2)3CH3; Rattus norvegicus [Ganellin 2000]
- Val-(S)-cyclohexylalanyl-OH; Rattus norvegicus [Ganellin 2000]
- Val-Ala-OH; Rattus norvegicus [Ganellin 2000]
- Val-Leu-Arg-Arg-Ala-(phospho)Ser-Val-Ala (hydrolysis of Gly-Val-Leu-Arg-Arg-Ala-(phospho)Ser-Val-Ala); Rattus norvegicus [Balöw 1983]
- Val-Met-OH; Rattus norvegicus [Ganellin 2000]
- Val-Nle-NH(CH2)3CH3; Rattus norvegicus [Ganellin 2000]
- Val-Nle-NH(CH2)3Ph; Rattus norvegicus [Ganellin 2000]
- Val-Nle-NHCH3; Rattus norvegicus [Ganellin 2000]
- Val-Nle-O(CH2)3CH3; Rattus norvegicus [Ganellin 2000]
- Val-Nle-OH; Rattus norvegicus [Ganellin 2000]
- Val-Nvl-NH(CH2)3CH3; Rattus norvegicus [Ganellin 2000]
- Val-Nvl-NHCH3; Rattus norvegicus [Ganellin 2000]
- Val-Nvl-OH; Rattus norvegicus [Ganellin 2000]
- Val-Phe-NH(CH2)3CH3; Rattus norvegicus [Ganellin 2000]
- Val-Phe-NH(CH2)CH3; Rattus norvegicus [Ganellin 2000]
- Val-Phe-NHCH3; Rattus norvegicus [Ganellin 2000]
- Val-Phe-O(CH2)3CH3; Rattus norvegicus [Ganellin 2000]
- Val-Phe-O(CH2)CH3; Rattus norvegicus [Ganellin 2000]
- Val-Phe-OCH3; Rattus norvegicus [Ganellin 2000]
- Val-Phe-OH; Rattus norvegicus [Ganellin 2000]
- Val-phenylglycine-NHCH3; Rattus norvegicus [Ganellin 2000]
- Val-phenylglycine-OH; Rattus norvegicus [Ganellin 2000]
- Val-Tyr-NHCH3; Rattus norvegicus [Ganellin 2000]
- Val-Tyr-OH; Rattus norvegicus [Ganellin 2000]
- Val-Val-NHCH3; Rattus norvegicus [Ganellin 2000]
- Val-Val-OH; Rattus norvegicus [Ganellin 2000]
- Z-Gly-Leu-Ala-OH; Homo sapiens [Hong 2007]

References:
[Balöw 1983] Balöw, R.M.; Ragnarsson, U.; Zetterquist, Ö. Tripeptidyl aminopeptidase in the extralysosomal fraction of rat liver (1983), J. Biol. Chem., 258, 11622-11628.
[Tomkinson 1987] Tomkinson, B.; Wernstedt, C.; Hellman, U.; Zetterquist, Ö. Active site of tripeptidyl peptidase II from human erythrocytes is of the subtilisin type (1987), Proc. Natl. Acad. Sci. USA, 84, 7508-7512.
[Balöw 1986] Balöw, R.M.; Tomkinson, B.; Ragnarsson, U.; Zetterquist, Ö. Purification, substrate specificity, and classification of tripeptidyl peptidase II (1986), J. Biol. Chem., 261, 2409-2417.
[Macpherson 1987] Macpherson, E.; Tomkinson, B.; Balöw, R.M.; Häglund, S.; Zetterquist, Ö. Supramolecular structure of tripeptidyl peptidase II from human erythrocytes as studied by electron microscopy, and its correlation to enzyme activity (1987), Biochem. J., 248, 259-263.
[Bal๖w 1987] Bal๖w, R.M.; Eriksson, I. Tripeptidyl peptidase II in haemolysates and liver homogenates of various species (1987), Biochem. J., 241, 75-80.
[Tomkinson 1990] Tomkinson, B.; Zetterquist, Ö. Immunological cross-reactivity between human tripeptidyl peptidase II and fibronectin (1990), Biochem. J., 267, 149-154.
[Tomkinson 1994a] Tomkinson, B.; Grehn, L.; Fransson, B.; Zetterquist, ?. Use of a dehydroalanine-containing peptide as an efficient inhibitor of tripeptidyl peptidase II (1994), Arch. Biochem. Biophys., 314, 276-279.
[Tomkinson 1995] Tomkinson, B.; Nyberg, F. Distribution of tripeptidyl-peptidase II in the central nervous system of rat (1995), Neurochem. Res., 20, 1443-1447.
[Matrinsson 1993] Matrinsson, T.; Vujic, M.; Tomkinson, B. Localization of the human tripeptidyl peptidase II gene (TPP2) to 13q32-q33 by nonradioactive in situ hybridization and somatic cell hybrids (1993), Genomics, 17, 493-495.
[Wilson 1993] Wilson, C.; Gibosn, A.M.; McDermott, J.R. Purification and characterization of tripeptidylpeptidase-II from post-mortem human brain (1993), Neurochem. Res., 18, 743-749.
[Tomkinson 1991] Tomkinson, B. Nucleotide sequence of cDNA covering the N-terminus of human tripeptidyl peptidase II (1991), Biomed. Biochim. Acta, 50, 727-729.
[Harris 1990] Harris, J.; Tomkinson, B. Electron microscopical and biochemical studies on the oligomeric states of human erythrocyte tripeptidyl peptidase-II (1990), Micron Microsc. Acta, 21, 77-89.
[Tomkinson 1994b] Tomkinson, B. Characterization of cDNA for murine tripeptidyl-peptidase II reveals alternative splicing [published erratum appears in Biochem J 1995 Mar 15;306(Pt 3):880] (1994), Biochem. J., 304, 517-523.
[Tomkinson 2000] Tomkinson, B. Association and dissociation of the tripeptidyl-peptidase II complex as a way of regulating the enzyme activity (2000), Arch. Biochem. Biophys., 376, 275-280.
[Tomkinson 2002] Tomkinson, B.; Ni Laoi, B.; Wellington, K. The insert within the catalytic domain of tripeptidyl-peptidase II is important for the formation of the active complex (2002), Eur. J. Biochem., 269, 1438-1443.
[Tomkinson 1997] Tomkinson, B.; Hansen, M.; Cheung, W.F. Structure-function studies of recombinant murine tripeptidyl-peptidase II: the extra domain which is subject to alternative splicing is involved in complex formation (1997), FEBS Lett., 405, 277-280.
[Renn 1998] Renn, S.C.; Tomkinson, B.; Taghert, P.H. Characterization and cloning of tripeptidyl peptidase II from the fruit fly, Drosophila melanogaster (1998), J. Biol. Chem., 273, 19173-19182.
[Ganellin 2000] Ganellin, C.R.; Bishop, P.B.; Bambal, R.B.; Chan, S.M.; Law, J.K.; Marabout, B.; Luthra, P.M.; Moore, A.N.; Peschard, O.; Bourgeat, P.; Rose, C.; Vargas, F.; Schwartz, J.C. Inhibitors of tripeptidyl peptidase II. 2. Generation of the first novel lead inhibitor of cholecystokinin-8-inactivating peptidase: a strategy for the design of peptidase inhibitors (2000), J. Med. Chem., 43, 664-674.
[Hilbi 2002] Hilbi, H.; Jozsa, E.; Tomkinson, B. Identification of the catalytic triad in tripeptidyl-peptidase II through site-directed mutagenesis (2002), Biochim. Biophys. Acta, 1601, 149-154.
[Radu 2006] Radu, D.; Tomkinson, B.; Zachrisson, O.; Weber, G.; de Belleroche, J.; Hirsch, S.; Lindefors, N. Overlapping regional distribution of CCK and TPPII mRNAs in Cynomolgus monkey brain and correlated levels in human cerebral cortex (BA 10) (2006), Brain Res., 1104, 175-182.
[Chand 2005] Chand, A.; Wyke, S.M.; Tisdale, M.J. Effect of cancer cachexia on the activity of tripeptidyl-peptidase II in skeletal muscle (2005), Cancer Lett., 218, 215-222.
[Lindas 2005] Lindas, A.C.; Tomkinson, B. Identification and characterization of the promoter for the gene encoding human tripeptidyl-peptidase II (2005), Gene, 345, 249-257.
[Reits 2004] Reits, E.; Neijssen, J.; Herberts, C.; Benckhuijsen, W.; Janssen, L.; Drijfhout, J.W.; Neefjes, J. A major role for TPPII in trimming proteasomal degradation products for MHC class I antigen presentation (2004), Immunity, 20, 495-506.
[Tomkinson 2005] Tomkinson, B.; Lindas, A.C. Tripeptidyl-peptidase II: a multi-purpose peptidase (2005), Int. J. Biochem. Cell Biol., 37, 1933-1937.
[Seyit 2006] Seyit, G.; Rockel, B.; Baumeister, W.; Peters, J. Size matters: the spindle form of the 6 MDA tripeptidylpeptidase II from drosophila melanogaster stabilizes the activated state (2006), J. Biol. Chem., 281, 25723-25733.
[Ganellin 2005] Ganellin, C.R.; Bishop, P.B.; Bambal, R.B.; Chan, S.M.; Leblond, B.; Moore, A.N.; Zhao, L.; Bourgeat, P.; Rose, C.; Vargas, F.; Schwartz, J.C. Inhibitors of tripeptidyl peptidase II. 3. Derivation of butabindide by successive structure optimizations leading to a potential general approach to designing exopeptidase inhibitors (2005), J. Med. Chem., 48, 7333-7342.
[Book 2005] Book, A.J.; Yang, P.; Scalf, M.; Smith, L.M.; Vierstra, R.D. Tripeptidyl peptidase II. An oligomeric protease complex from Arabidopsis (2005), Plant Physiol., 138, 1046-1057.
[Rockel 2005] Rockel, B.; Peters, J.; Mueller, S.A.; Seyit, G.; Ringler, P.; Hegerl, R.; Glaeser, R.M.; Baumeister, W. Molecular architecture and assembly mechanism of Drosophila tripeptidyl peptidase II (2005), Proc. Natl. Acad. Sci. USA, 102, 10135-10140.
[Naujokat 2007] Naujokat, C.; Fuchs, D.; Berges, C. Adaptive modification and flexibility of the proteasome system in response to proteasome inhibition (2007), Biochim. Biophys. Acta, 1773, 1389-1397.
[Levengood 2008] Levengood, M.R.; van der Donk, W.A. Use of lantibiotic synthetases for the preparation of bioactive constrained peptides (2008), Bioorg. Med. Chem. Lett., 18, 3025-3028.
[Hong 2007] Hong, X.; Lei, L.; Kuenert, B.; Naredla, R.; Applequist, S.E.; Grandien, A.; Glas, R. Tripeptidyl-peptidase II controls DNA damage responses and in vivo gamma-irradiation resistance of tumors (2007), Cancer Res., 67, 7165-7174.
[Bhutani 2007] Bhutani, N.; Venkatraman, P.; Goldberg, A.L. Puromycin-sensitive aminopeptidase is the major peptidase responsible for digesting polyglutamine sequences released by proteasomes during protein degradation (2007), EMBO J., 26, 1385-1396.
[Basler 2007] Basler, M.; Groettrup, M. No essential role for tripeptidyl peptidase II for the processing of LCMV-derived T cell epitopes (2007), Eur. J. Immunol., 37, 896-904.
[Endert 2008] Endert, P. Role of tripeptidyl peptidase II in MHC class I antigen processing - the end of controversies? (2008), Eur. J. Immunol., 38, 609-613.
[Marcilla 2008] Marcilla, M.; Villasevil, E.M.; de Castro, J.A. Tripeptidyl peptidase II is dispensable for the generation of both proteasome-dependent and proteasome-independent ligands of HLA-B27 and other class I molecules (2008), Eur. J. Immunol., 38, 631-639.
[Lindas 2007] Lindas, A.C.; Tomkinson, B. Characterization of the promoter of the gene encoding human tripeptidyl-peptidase II and identification of upstream silencer elements (2007), Gene, 393, 62-69.
[Preuss 2007] Preuss, K.D.; Held, G.; Kubuschok, B.; Hung, C.Z.; Malatsidze, N.; Wagner, M.; Pfreundschuh, M. Identification of antigenic targets of paraproteins by expression cloning does not support a causal role of chronic antigenic stimulation in the pathogenesis of multiple myeloma and MGUS (2007), Int. J. Cancer, 121, 459-461.
[Guil 2006] Guil, S.; Rodriguez-Castro, M.; Aguilar, F.; Villasevil, E.M.; Anton, L.C.; Del Val, M. Need for tripeptidyl-peptidase II in major histocompatibility complex class I viral antigen processing when proteasomes are detrimental (2006), J. Biol. Chem., 281, 39925-39934.
[Huai 2008] Huai, J.; Firat, E.; Nil, A.; Million, D.; Gaedicke, S.; Kanzler, B.; Freudenberg, M.; van Endert, P.; Kohler, G.; Pahl, H.L.; Aichele, P.; Eichmann, K.; Niedermann, G. Activation of cellular death programs associated with immunosenescence-like phenotype in TPPII knockout mice (2008), Proc. Natl. Acad. Sci. USA, 105, 5177-5182.
[Anton 2008] Anton, L.C.; Villasevil, E.M. Is there an alternative to the proteasome in cytosolic protein degradation? (2008), Biochem. Soc. Trans., 36, 839-842.
[Lindas 2008] Lindas, A.C.; Eriksson, S.; Jozsa, E.; Tomkinson, B. Investigation of a role for Glu-331 and Glu-305 in substrate binding of tripeptidyl-peptidase II (2008), Biochim. Biophys. Acta, 1784, 1899-1907.
[Firat 2009] Firat, E.; Tsurumi, C.; Gaedicke, S.; Huai, J.; Niedermann, G. Tripeptidyl peptidase II plays a role in the radiation response of selected primary cell types but not based on nuclear translocation and p53 Sstabilization (2009), Cancer Res., 69, 3325-3331.
[Tye 2009] Tye, C.E.; Lorenz, R.L.; Bartlett, J.D. Lysosomal protease expression in mature enamel (2009), Cells Tissues Organs, 189, 111-114.
[Schnurr 2009] Schnurr, M.; Orban, M.; Robson, N.C.; Shin, A.; Braley, H.; Airey, D.; Cebon, J.; Maraskovsky, E.; Endres, S. ISCOMATRIX adjuvant induces efficient cross-presentation of tumor antigen by dendritic cells via rapid cytosolic antigen delivery and processing via tripeptidyl peptidase II (2009), J. Immunol., 182, 1253-1259.
[Oda 2008] Oda, H.; Saiki, K.; Tonosaki, M.; Yajima, A.; Konishi, K. Participation of the secreted dipeptidyl and tripeptidyl aminopeptidases in asaccharolytic growth of Porphyromonas gingivalis (2008), J. Periodont. Res., 44, 362-267.
[Tsurumi 2009] Tsurumi, C.; Firat, E.; Gaedicke, S.; Huai, J.; Mandal, P.K.; Niedermann, G. Viability and DNA damage responses of TPPII-deficient Myc- and Ras-transformed fibroblasts (2009), Biochem. Biophys. Res. Commun., 386, 563-568.
[Grauling-Halama 2009] Grauling-Halama, S.; Bahr, U.; Schenk, S.; Geginat, G. Role of tripeptidyl peptidase II in the processing of Listeria monocytogenes-derived MHC class I-presented antigenic peptides (2009), Microbes Infect., 11, 795-802.
[Nahalkova 2014] Nahalkova, J.; Tomkinson, B. TPPII, MYBBP1A and CDK2 form a protein-protein interaction network (2014), Arch. Biochem. Biophys., 564, 128-135.
[Eklund 2012a] Eklund, S.; Dogan, J.; Jemth, P.; Kalbacher, H.; Tomkinson, B. Characterization of the endopeptidase activity of tripeptidyl-peptidase II (2012), Biochem. Biophys. Res. Commun., 424, 503-507.
[Eklund 2012b] Eklund, S.; Lindas, A.C.; Hamnevik, E.; Widersten, M.; Tomkinson, B. Exploring the active site of tripeptidyl-peptidase II through studies of pH dependence of reaction kinetics (2012), Biochim. Biophys. Acta, 1824, 561-570.
[Usukura 2013] Usukura, K.; Kasamatsu, A.; Okamoto, A.; Kouzu, Y.; Higo, M.; Koike, H.; Sakamoto, Y.; Ogawara, K.; Shiiba, M.; Tanzawa, H.; Uzawa, K. Tripeptidyl peptidase II in human oral squamous cell carcinoma (2013), J. Cancer Res. Clin. Oncol., 139, 123-130.
[Zhou 2013] Zhou, Y.; Ru, Y.; Wang, C.; Wang, S.; Zhou, Z.; Zhang, Y. Tripeptidyl peptidase II regulates sperm function by modulating intracellular Ca(2+) stores via the ryanodine receptor (2013), PLoS ONE, 8, e66634.
[Schoenegge 2012] Schoenegge, A.M.; Villa, E.; Foerster, F.; Hegerl, R.; Peters, J.; Baumeister, W.; Rockel, B. The structure of human tripeptidyl peptidase II as determined by a hybrid approach (2012), Structure, 20, 593-603.
[Ekino 2018] Ekino, K.; Yonei, S.; Oyama, H.; Oka, T.; Nomura, Y.; Shin, T. Cloning, purification, and characterization of tripeptidyl peptidase from Streptomyces herbaricolor TY-21 (2018), Appl. Biochem. Biotechnol., 184, 239-252 .
[Bialy 2019] Bialy, L.P.; Kuckelkorn, U.; Henklein, P.; Fayet, J.; Wilczynski, G.M.; Kaminski, A.; Mlynarczuk-Bialy, I. Changes in spatio-temporal localization of tripeptidyl peptidase II (TPPII) in murine colon adenocarcinoma cells during aggresome formation a microscopy study based on a novel fluorescent proteasome inhibitor (2019), Histol. Histopathol., 34, 359-372 .
[Wiemhoefer 2015] Wiemhoefer, A.; Stargardt, A.; van der Linden, W.A.; Renner, M.C.; van Kesteren, R.E.; Stap, J.; Raspe, M.A.; Tomkinson, B.; Kessels, H.W.; Ovaa, H.; Overkleeft, H.S.; Florea, B.; Reits, E.A. Tripeptidyl peptidase II mediates levels of nuclear phosphorylated ERK1 and ERK2 (2015), Mol. Cell. Proteomics, 14, 2177-2193 .
[Fukuda 2017] Fukuda, Y.; Beck, F.; Plitzko, J.M.; Baumeister, W. In situ structural studies of tripeptidyl peptidase II (TPPII) reveal spatial association with proteasomes (2017), Proc. Natl. Acad. Sci. USA, 114, 4412-4417 .